Mifepristone
Danio rerio, Comparative Toxicogenomics Database, MeSH D015735

Mifepristone results in increased expression of mRNA:
- hsd17b3, nr3c1, nr3c2 (PMID 22475373)

Mifepristone results in decreased expression of mRNA:
- esr1, pgr (PMID 22475373)

Mifepristone affects the expression of mRNA:
- vtg1 (PMID 22475373)

Interactions in context:
- Mifepristone inhibits the reaction [Dexamethasone results in increased activity of MMP2 protein] (PMID 18281261)
- Mifepristone inhibits the reaction [Dexamethasone results in increased expression of MMP2 mRNA] (PMID 18281261)
- Mifepristone inhibits the reaction [Hydrocortisone results in increased activity of MMP2 protein] (PMID 18281261)
- Mifepristone inhibits the reaction [Hydrocortisone results in increased expression of MMP2 mRNA] (PMID 18281261)
- Mifepristone inhibits the reaction [Dexamethasone results in increased activity of MMP9 protein] (PMID 18281261)
- Mifepristone inhibits the reaction [Dexamethasone results in increased expression of MMP9 mRNA] (PMID 18281261)
- Mifepristone inhibits the reaction [Hydrocortisone results in increased activity of MMP9 protein] (PMID 18281261)
- Mifepristone inhibits the reaction [Hydrocortisone results in increased expression of MMP9 mRNA] (PMID 18281261)
